Curated chemical-gene interactions, Comparative Toxicogenomics Database
Organism: Mus musculus

The compound results in decreased activity of protein:
- Asic5 (PMID 21828194)

The compound results in decreased expression of protein:
- Il10 (PMID 15588918)

Interactions in context:
- [the compound co-treated with Ionomycin co-treated with Tetradecanoylphorbol Acetate] results in decreased expression of IFNG protein (PMID 15588918)
- [the compound co-treated with Ionomycin co-treated with Tetradecanoylphorbol Acetate] results in decreased expression of IL10 protein (PMID 15588918)
- [the compound co-treated with Ionomycin co-treated with Tetradecanoylphorbol Acetate] results in decreased expression of IL2 protein (PMID 15588918)
- [the compound co-treated with Ionomycin co-treated with Tetradecanoylphorbol Acetate] results in decreased expression of IL4 protein (PMID 15588918)

Effects on cell and tissue processes:
- the compound inhibits the reaction [oligomycin A results in increased negative regulation of ATP biosynthetic process], in Myocytes, Cardiac, Cell Line (PMID 28942281)
- the compound inhibits the reaction [Oxygen deficiency results in increased negative regulation of ATP biosynthetic process], in Myocytes, Cardiac, Cell Line (PMID 28942281)
- the compound results in decreased positive regulation of mitochondrial membrane potential, in Myocytes, Cardiac, Cell Line (PMID 28942281)

Compound: Pentamidine (MeSH D010419)
